Intracellular zinc ion homeostasis enabled by cbwd Drer
GO-CAM causal activity model. Organism: Danio rerio.
Gene products: metap1, zng1a

Activities:
1. activity of zng1a [mutant phenotype: PMID 35584702]
   is causally upstream of or within intracellular zinc ion homeostasis [mutant phenotype: PMID 35584702]
2. activity of metap1 [mutant phenotype: PMID 35584702]
   is causally upstream of or within intracellular zinc ion homeostasis [mutant phenotype: PMID 35584702]
Other statements:
- intracellular zinc ion homeostasis
- molecular_function
- zng1a